MNXR144956: Gamma-butyrobetaine exchange

Reaction: Gamma-butyrobetaine (MNXM738926) [side 1] = Gamma-butyrobetaine (MNXM738926) [side 2]
Mass and charge balanced. Transport between compartments.
Compounds:
- Gamma-butyrobetaine (MNXM738926; biggM:gbbtn)

The same reaction in each source database:
- BiGG EX_gbbtn_e (Gamma-butyrobetaine exchange): Gamma-butyrobetaine [model boundary] = Gamma-butyrobetaine [extracellular]
- BiGG GBBTNtex (Gamma-butyrobetaine transport via diffusion (extracellular to periplasm)): Gamma-butyrobetaine [periplasm] = Gamma-butyrobetaine [extracellular]
